A KEGG ortholog group

## Pathways
Axon guidance (map04360)
Cell adhesion molecules (map04514)

This ortholog is netrin-G1.
KEGG ortholog K07522
Symbol: NTNG1

## Genes in model organisms
Homo sapiens (human): NTNG1
Mus musculus (house mouse): Ntng1
Rattus norvegicus (rat): Ntng1
Danio rerio (zebrafish): ntng1b, ntng1a

## References
Yin Y et al. Laminets: laminin- and netrin-related genes expressed in distinct neuronal subsets. Mol Cell Neurosci 19:344-58 (2002) doi:10.1006/mcne.2001.1089
